Automatic matches of the figure's words to Homo sapiens gene names (unchecked): ATM, BARD1, FOXM1
Automatic matches of the figure's words to Mus musculus gene names (unchecked): Atm, tp, pr, Bard1, Foxm1

Caption: . PPI-network related to cell cycle deregulation.
Paper: In silico pathway analysis in cervical carcinoma reveals potential new targets for treatment. Peter A. van Dam, et al. Oncotarget. 2016 Jan 19;7(3):2780-2795. PMC4823071, F7
Pathway figure: In silico pathway analysis in cervical carcinoma reveals potential new targets for treatment
